A biochemical reaction

[Equation]
Protodeoxyviolaceinic acid + Oxygen + NADPH + H+ <=> Deoxyviolaceinic acid + NADP+ + H2O

[Compounds]
- H2O (C00001, H2O)
- NADPH (C00005, C21H30N7O17P3)
- NADP+ (C00006, C21H29N7O17P3)
- Oxygen (C00007, O2)
- H+ (C00080, H)
- Protodeoxyviolaceinic acid (C21131, C21H15N3O2)
- Deoxyviolaceinic acid (C21132, C21H15N3O3)

[Substrate-product pairs]
- Protodeoxyviolaceinic acid / Deoxyviolaceinic acid (RC03365)

[Pathways]
- Staurosporine biosynthesis (map00404)

Name of this reaction: protodeoxyviolaceinate,NADPH:O2 oxidoreductase
KEGG reaction R11132

[Enzymes]
- violacein synthase (EC 1.14.13.224)

[Orthologs]
- violacein synthase (vioC, K20090)

[Cross-references]
- RHEA: 49119
